Complex: ORC 2-5 complex (origin recognition 2-5 complex)
Species: Homo sapiens
Database: CORUM
Description: Only a small fraction of human ORC1 and ORC6 is likely to be associated with a subcomplex of ORC2, 3, 4, and 5.
Functions: DNA replication origin binding; ATP binding; chromosome; pre-replicative complex assembly involved in nuclear cell cycle DNA replication
Purification: anti bait coimmunoprecipitation
Reference: PMID 10945994

Subunits (4):
- ORC2 (origin recognition complex subunit 2): Origin recognition complex subunit 2
- ORC3 (origin recognition complex subunit 3): Origin recognition complex subunit 3
- ORC4 (origin recognition complex subunit 4): Origin recognition complex subunit 4
- ORC5 (origin recognition complex subunit 5): Origin recognition complex subunit 5
